SynGO synapse annotation of Picalm
GO-CAM causal activity model. Organism: Rattus norvegicus.
Rationale: Figure 4: Confocal imaging of hippocampal neuronal cultures with co-staining for Homer1c-mCherry and PICALM-mCherry show this protein is localized at the postsynapse. Figure 5: time-lapse experiments on neurons co-expressing Homer1c and fluorophore-tagged PICALM showed transient association with endocytic zones near the PSD, i.e. its average lifetime at perisynaptic sites was significantly lower compared to the average lifetime of CLCa.. Experimental description: M&M: "Hippocampal cultures were prepared from brain of embryonic day 18 (E18) Wistar rats (both genders) as described before (Scheefhals et al., 2019)" CALM-pmCherryN1 (Addgene plasmid #27691). Authors also refer to this as "PICALM-mCherry". The CALM name is ambiguous, but this is PICALM entrez gene ID 233489 (confirmed by addgene website)

Annotated activities:
1. activity of Picalm [cell-based assay, confocal microscopy, over expression analysis: PMID 35072626]
   occurs in: postsynaptic endocytic zone (part of hippocampal formation) [PMID 35072626]

Gene products: Picalm